EC 3.4.24.17: stromelysin 1 (BRENDA) (part 4 of 4)
Reaction: preferential cleavage where P1', P2' and P3' are hydrophobic residues

Wilfong, E.M.; Du, Y.; Toone, E.J. An enthalpic basis of additivity in biphenyl hydroxamic acid ligands for stromelysin-1 (2012), Bioorg. Med. Chem. Lett., 22, 6521-6524.
Organisms: Homo sapiens
Protein: MMP3 (P08254)
Metals and ions: Zn2+ (modeling of stromelysin-1 binding biphenol moiety in the S1' pocket and acetohydroxamic acid chelating catalytic zinc)
Inhibitors (-): drug discovery via thermodynamic additivity, thermodynamic additivity analysis using stromelysin-1 and a series of biphenyl hydroxamate ligands identified through fragment additivity, overview. Additivity arises from enthalpic effects, while interaction entropies are unfavorable, the thermodynamic behavior is masked by proton transfer
KM: thermodynamic additivity analysis using stromelysin-1 and a series of biphenyl hydroxamate ligands identified through fragment additivity, thermodynamics determined by isothermal titration calorimetry, corrected for proton transfer events, overview. Additivity arises from enthalpic effects, while interaction entropies are unfavorable, the thermodynamic behavior is masked by proton transfer
Names used: stromelysin-1

Khaddam, M.; Salmon, B.; Le Denmat, D.; Tjaderhane, L.; Menashi, S.; Chaussain, C.; Rochefort, G.Y.; Boukpessi, T. Grape seed extracts inhibit dentin matrix degradation by MMP-3 (2014), Front. Physiol., 5, 425.
Organisms: Homo sapiens
Protein: MMP3 (P08254)
Natural substrates and products: the enzyme degrades several dentin matrix proteins, a demineralized and pretreated dentin block is used for activity assays. Enzyme MMP-3 is capable of degrading the protein core of proteoglycans, resulting in the release of soluble glycosaminoglycans
Inhibitors (-): grapefruit seed extracts inhibit dentin matrix degradation by the enzyme. A grape seed extract mouthrinse and its active components not only have an anti-MMP action but also modify the dentin surface accessibility. The mouthrinse and its active components appear to limit the disorganization inside dentinal tubules induced by the MMP-3 action
Function: physiological function (the enzyme performs dentin matrix degradation)
Source tissue: dentin (MMP-3 has been identified in predentin and in dentin, where it localizes within the intertubular dentin, along the collagen fibrils)
pH optimum: 7.2 (assay at)
Temperature optimum: 37 °C (assay at)
Names used: MMP-3; Proteoglycanase; stromelysin-1

Ijichi, K.; Brown, G.D.; Moore, C.S.; Lee, J.P.; Winokur, P.N.; Pagarigan, R.; Snyder, E.Y.; Bongarzone, E.R.; Crocker, S.J. MMP-3 mediates psychosine-induced globoid cell formation: implications for leukodystrophy pathology (2013), Glia, 61, 765-777.
Organisms: Mus musculus, Mus musculus C57BL/6
Protein: Mmp3 (P28862) (gene mmp-3) [Mus musculus, Mus musculus C57BL/6]
Inhibitors (-): L-asparaginyl-L-asparaginylglycyl-L-histidine [Mus musculus]
Ki: 0.00013 mM for L-asparaginyl-L-asparaginylglycyl-L-histidine (pH and temperature not specified in the publication) [Mus musculus]
Function: malfunction (psychosine-induced globoid cell formation from microglia is prevented by either genetic ablation or chemical inhibition of enzyme MMP-3. Elevated expression of MMP-3 in globoid cell leukodystrophy or Krabbe disease, a fatal demyelinating disease, may promote microglial responses to psychosine that may represent an important pathophysiological process in this disease and its treatment) [Mus musculus]; bone marrow transplantation does not dampen elevated MMP-3 levels in globoid cell leukodystrophy-model Twitcher Mice [Mus musculus]; physiological function (matrix metalloproteinase (MMP)-3 mediates a morphological transformation of microglia into a multinucleated globoid cell type) [Mus musculus]
Expression: lipopolysaccharide does not induce mmp-3 mRNA expression in peripheral blood samples [Mus musculus]; up-regulated (exposure of primary glial cultures to psychosine induces the expression and the production of matrix metalloproteinase-3 that mediates a morphological transformation of microglia into a multinucleated globoid cell type. But although psychosine treatment in primary purified microglial cultures moderately induces MMP-3 expression, treatment of peripheral blood or purified macrophages with equivalent concentrations of psychosine does not induce MMP-3 expression) [Mus musculus]
Localisation: extracellular [Mus musculus]
Source tissue: central nervous system (age-dependent increase in the central nervous system expression of MMP-3 in Twitcher mice suffering globoid cell leukodystrophy) [Mus musculus]; glial cell [Mus musculus]; globoid cell [Mus musculus]; macrophage [Mus musculus]; microglia [Mus musculus]
Variants: generation of enzyme knockout mutants [Mus musculus]
Cloning: gene mmp-3, quantitative real-time PCR expression analysis [Mus musculus]
Names used: matrix metalloproteinase-3 [Mus musculus]; MMP-3 [Mus musculus]

Batra, J.; Robinson, J.; Soares, A.; Fields, A.; Radisky, D.; Radisky, E. Matrix metalloproteinase-10 (MMP-10) interaction with tissue inhibitors of metalloproteinases TIMP-1 and TIMP-2: Binding studies and crystal structure (2012), J. Biol. Chem., 287, 15935-15946.
Organisms: Homo sapiens
Protein: MMP3 (P08254)
Natural substrates and products: the enzyme degrades a variety of extracellular matrix proteins, including collagen types III-V and fibronectin, and also activate other proteases, including MMP-1, MMP-7, MMP-8, and MMP-9
Activators (+): purified proMMP-3-catalytic domain is activated overnight in the presence of the organomercurial compound 4-aminophenyl mercuric acetate
Inhibitors (-): tissue inhibitor of metalloproteinases 1 (TIMP-1, enzyme binding structure analysis and mechanism of inhibition, detailed overview and comparison to stromelysin-2, EC 3.4.24.22); tissue inhibitor of metalloproteinases 2 (TIMP-2)
Ki: 0.00000013 mM for tissue inhibitor of metalloproteinases 1 (catalytic enzyme domain, pH 7.0, 37°C); 0.00000055 mM for tissue inhibitor of metalloproteinases 2 (catalytic enzyme domain, pH 7.0, 37°C)
Function: evolution (despite their similar substrate specificities, the stromelysins show differential patterns of transcriptional regulation and tissue distribution that hint at distinct physiological functions in processes such as skeletal development, wound healing, and vascular remodeling)
pH optimum: 7 (assay at)
Temperature optimum: 37 °C (assay at)
Crystal structure: crystal structure analysis of the isolated catalytic enzyme domain in complex with inhibitor TIMP1, PDB ID 1UEA
Names used: matrix metalloproteinase-3; MMP-3; stromelysin-1

Mehner, C.; Miller, E.; Khauv, D.; Nassar, A.; Oberg, A.L.; Bamlet, W.R.; Zhang, L.; Waldmann, J.; Radisky, E.S.; Crawford, H.C.; Radisky, D.C. Tumor cell-derived MMP3 orchestrates Rac1b and tissue alterations that promote pancreatic adenocarcinoma (2014), Mol. Cancer Res., 12, 1430-1439.
Organisms: Homo sapiens
Protein: MMP3 (P08254)
Function: malfunction (coexpression of MMP3 with activated KRAS in pancreatic acinar cells stimulates metaplasia and immune cell infiltration, priming the stromal microenvironment for early tumor development in a transgenic mouse model); physiological function (enzyme MMP3 acts as a coconspirator of oncogenic KRAS in pancreatic cancer tumorigenesis and progression, both through Rac1b-mediated phenotypic control of pancreatic cancer cells themselves, and by giving rise to the tumorigenic microenvironment, tumor cell-derived MMP3 orchestrates Rac1b and tissue alterations that promote pancreatic adenocarcinoma, overview)
Source tissue: epithelial cancer cell; epithelial cell; PA-TU-8988T cell (transcriptional profiling, overview); pancreatic acinar cell; pancreatic ductal adenocarcinoma cell (the enzyme expression is associated with expression of Rac1b, a tumorigenic splice isoform of Rac1, in all stages of pancreatic cancer, analysis of 140 specimen, overview)
Names used: MMP3

Peng, M.; Jia, J.; Qin, W. Plasma gelsolin and matrix metalloproteinase 3 as potential biomarkers for Alzheimer disease (2015), Neurosci. Lett., 595, 116-121.
Organisms: Homo sapiens
Protein: MMP3 (P08254)
Substrates and products: casein + H2O -> ?
Function: the enzyme activity is altered in the plasma in patients with Alzheimer's disease. Alzheimer's disease patients have significantly lower gelsolin levels and significantly higher MMP3 activity. Both the gelsolin level and MMP3 activity are significantly correlated with the mini-mental status examination, MMSE, scores
Source tissue: blood plasma (from Alzheimer disease patients and controls)
Application: diagnostics (the enzyme, together with gelolin, is a potential biomarker for Alzheimer's disease)
Names used: Matrix metalloproteinase 3; MMP3

Zuo, X.; Pan, W.; Feng, T.; Shi, X.; Dai, J. Matrix metalloproteinase 3 promotes cellular anti-Dengue virus response via interaction with transcription factor NFkappaB in cell nucleus (2014), PLoS ONE, 9, e84748.
Organisms: Homo sapiens
Protein: MMP3 (P08254) (gene MMP3)
Function: malfunction (the intracellular Dengue virus loads are significantly higher in MMP3 silenced cells compared with controls. The expression level of selective anti-viral cytokines are decreased in MMP3 siRNA treated cells, and the transcription factor activity of NFkappaB is significantly impaired upon MMP3 silencing during Dengue virus infection); physiological function (stromelysin-1 is a secretory endopeptidase that degrades extracellular matrices, and that promotes cellular antiviral response against Dengue virus infection. The enzyme directly interacts with NFkappaB in nucleus during Dengue virus infection and the C-terminal hemopexin-like domain of enzyme MMP3 is required for the interaction)
Expression: up-regulated (the expression of the enzyme is upregulated in Dengue virus-infected RAW264.7 cells)
Localisation: cytoplasm (the enzyme moves from cytoplasm to cell nucleus upon Dengue virus infection and colocalizes with NFkappaB P65 in the nucleus); extracellular; nucleus (the enzyme moves from cytoplasm to cell nucleus upon Dengue virus infection and colocalizes with NFkappaB P65 in the nucleus)
Source tissue: RAW-264.7 cell
Variants: enzyme silencing by siRNA in RAW264.7 cells
Cloning: gene MMP3, quantitative RT-PCR enzyme expression analysis, co-expression with GFP-RelA in HEK-293T cells
Names used: Matrix metalloproteinase 3; MMP3; stromelysin-1

Jerah, A.; Hobani, Y.; Kumar, B.V.; Bidwai, A. Curcumin binds in silico to anti-cancer drug target enzyme MMP-3 (human stromelysin-1) with affinity comparable to two known inhibitors of the enzyme (2015), Bioinformation, 11, 387-392 .
Organisms: Homo sapiens
Protein: MMP3 (P08254)
Metals and ions: Ca2+ (required, the catalytic domains contain Ca2+ ions); Zn2+ (a zinc metalloproteinase)
Inhibitors (-): 5-methyl-5-(4-phenoxy-phenyl)-pyrimidine-2,4,6-trione (MPPT, enzyme binding structure analysis); curcumin (i.e. 1,7-bis (4-hydroxy-3-methoxyphenol)-1,6-heptadiene-3,5-dione, molecular docking and prediction of binding interactions of curcumin with active site residues); interactions of curcumin with MMP-3 are compared to those of two known inhibitors of the enzyme, PBSA and MPPT, curcumin binds with affinity comparable to or better than the two known inhibitors; [4-(4-phenyl-piperidin-1-yl)-benzenesulfonylamino]-acetic acid (PBSA, enzyme binding structure analysis)
Ki: 0.000036 mM for curcumin (pH and temperature not specified in the publication); 0.00005 mM for 5-methyl-5-(4-phenoxy-phenyl)-pyrimidine-2,4,6-trione (pH and temperature not specified in the publication); 0.000098 mM for [4-(4-phenyl-piperidin-1-yl)-benzenesulfonylamino]-acetic acid (pH and temperature not specified in the publication)
Function: the active site of MMPs consists of two distinct regions: a groove in the protein surface, centered on the catalytic zinc ion and an S1 specificity site that varies considerably among members of the family. Bound inhibitors adopt extended conformations within the groove, make several hydrogen bonds with the enzyme and provide the fourth ligand for the catalytic zinc ion. The S1 subsite apparently plays a significant role in determining the substrate specificity in the active enzymes
Localisation: extracellular
Application: drug development (human enzyme MMP-3, i.e. stromelysin-1, is an anti-cancer drug target)
Names used: MMP-3; stromelysin-1

Mirastschijski, U.; Dinesh, N.; Baskaran, S.; Wedekind, D.; Gavrilovic, J.; Murray, M.Y.; Bevan, D.; Kelm, S. Novel specific human and mouse stromelysin-1 (MMP-3) and stromelysin-2 (MMP-10) antibodies for biochemical and immunohistochemical analyses (2019), Wound Repair Regen., 27, 309-323 .
Organisms: Mus musculus, Mus musculus BL10
Protein: Mmp3 (P28862) (strain C57BL10.RIIIH2r-Mmp3tm1Mol/Ztm is abbreviated as BL10) [Mus musculus, Mus musculus BL10]
Metals and ions: Zn2+ (a zinc metalloproteinase) [Mus musculus]
Function: unspecific staining in tissue sections of both animal strains with commercial anti-MMP-3 antibody JM3523 and positive but enzyme unspecific staining with the anti-MMP-3 antibody MAB 548 in both MMP-3 wild-type and MMP-3-deficient mouse skin wounds, antibody cross-reactivity due to the extreme similarity between MMP-3 and MMP-10 (EC 3.4.24.22) proteins [Mus musculus]
Localisation: extracellular [Mus musculus]
Source tissue: skin (unspecific staining in tissue sections of both animal strains with commercial anti-MMP-3 antibody JM3523 and positive but enzyme unspecific staining with the anti-MMP-3 antibody MAB 548 in both MMP-3 wild-type and MMP-3-deficient mouse skin wounds, antibody cross-reactivity due to the extreme similarity between MMP-3 and MMP-10 (EC 3.4.24.22) proteins) [Mus musculus]
Variants: MMP-3 deficient mice are crossed back to a homozygous BL10 background for 10 generations as described above. Male MMP-3 knock-out and BL10 wild-type mice are used for the experimental setting [Mus musculus]
Cloning: ectopical overexpression of C-terminally Strep-tagged mouse MMP-3 in HepG2 cells [Mus musculus]
Application: analysis (unspecific staining in tissue sections of both animal strains with commercial anti-MMP-3 antibody JM3523 and positive but enzyme unspecific staining with the anti-MMP-3 antibody MAB 548 in both MMP-3 wild-type and MMP-3-deficient mouse skin wounds) [Mus musculus]
Names used: MMP-3 [Mus musculus]; stromelysin-1 [Mus musculus]